Organism: Bacillus subtilis 168
Source: SubtiWiki

Genes in order:
1. yozN (BSU_19270): unknown
2. yocN (BSU_19280): unknown

Operon: yozN to yocN operon
